Reaction: acetyl-CoA + 5 malonyl-CoA = 5 CO2 + 6 CoA + olivetolate + 2 H2O
Not balanced or not checked.
Compounds:
- acetyl-CoA (MNXM1104266; chebi:57288), C23H34N7O17P3S, charge -4, SMILES CC(=O)SCCNC(=O)CCNC(=O)[C@H](O)C(C)(C)COP(=O)([O-])OP(=O)([O-])OC[C@H]1O[C@@H](N2C=NC3=C2N=CN=C3N)[C@H](O)[C@@H]1OP(=O)([O-])[O-]
- malonyl-CoA (MNXM1106093; chebi:57384), C24H33N7O19P3S, charge -5, SMILES CC(C)(COP(=O)([O-])OP(=O)([O-])OC[C@H]1O[C@@H](N2C=NC3=C2N=CN=C3N)[C@H](O)[C@@H]1OP(=O)([O-])[O-])[C@@H](O)C(=O)NCCC(=O)NCCSC(=O)CC(=O)[O-]
- CO2 (MNXM13; chebi:16526), CO2, charge 0, SMILES O=C=O
- CoA (MNXM727276; chebi:57287), C21H32N7O16P3S, charge -4, SMILES CC(C)(COP(=O)([O-])OP(=O)([O-])OC[C@H]1O[C@@H](N2C=NC3=C2N=CN=C3N)[C@H](O)[C@@H]1OP(=O)([O-])[O-])[C@@H](O)C(=O)NCCC(=O)NCCS
- olivetolate (MNXM7610; chebi:66950), C12H15O4, charge -1, SMILES CCCCCC1=C(C(=O)[O-])C(O)=CC(O)=C1
- H2O (WATER; mnx:WATER), H2O, charge 0, SMILES [H]O[H]

The same reaction in each source database:
- ModelSEED: Acetyl-CoA + 12 H+ + 5 Malonyl-CoA = 2 H2O + 6 CoA + 5 CO2 + 2,4-dihydroxy-6-pentylbenzoic acid

Names: RXN-7863.c

Source identifiers: ModelSEED rxn24486
MetaNetX MNXR177020
